Protein: MLKL (mixed lineage kinase domain like pseudokinase)
Organism: Homo sapiens
Source: PhosphoSitePlus regulatory sites
Protein type: KINASE; Kinase, protein; Protein kinase, Ser/Thr (non-receptor); Protein kinase, TKL
UniProt: Q8NB16

Modified sites with a known effect (3):
- T357 phosphorylation: FELRKTQtSMSLGTT | domain PK_Tyr_Ser-Thr | function: molecular association, regulation; intracellular localization; protein conformation | process: apoptosis, induced; signaling pathway regulation | protein binding: MLKL (induced) | note: induces  through the necrosis pathway; oligomer formation during necrosis, binds membrane lipids | PMID 22265413; 24703947; 26184911; 28758999
- S358 phosphorylation: ELRKTQTsMSLGTTR | domain PK_Tyr_Ser-Thr | function: molecular association, regulation; intracellular localization; protein conformation | process: carcinogenesis, inhibited; apoptosis, induced; transcription, induced; cell motility, inhibited; signaling pathway regulation | protein binding: MLKL (induced) | note: triggers necroptosis in TNBC cells; induces  through the necrosis pathway; oligomer formation during necrosis, binds membrane lipids; necroptosis induced | PMID 22265413; 24703947; 26184911; 28758999; 30029665; 34155344
- Y376 phosphorylation: DRVKSTAyLSPQELE | domain PK_Tyr_Ser-Thr | function: protein stabilization; molecular association, regulation | protein binding: MLKL (induced) | note: promotes necroptosis | PMID 31230815
